Organism: Homo sapiens

Components:
TMEM126B (Complex I assembly factor TMEM126B, mitochondrial, UniProt Q8IUX1)
TMEM186 (Transmembrane protein 186, UniProt Q96B77)
ECSIT (Evolutionarily conserved signaling intermediate in Toll pathway, mitochondrial, UniProt Q9BQ95)
COA1 (Cytochrome c oxidase assembly factor 1 homolog, UniProt Q9GZY4)
ACAD9 (Complex I assembly factor ACAD9, mitochondrial, UniProt Q9H845)
NDUFAF1 (Complex I intermediate-associated protein 30, mitochondrial, UniProt Q9Y375)

Disease: Acyl-CoA dehydrogenase 9 deficiency [MONDO:0012624]: an autosomal recessive metabolic disorder associated with mitochondrial complex I deficiency, resulting in multisystemic and variable manifestations. Clinical features include infantile onset of acute metabolic acidosis, Reye-like episodes (brain edema and vomiting that may rapidly progress to seizures, coma and death), exercise intolerance, hypertrophic cardiomyopathy, liver failure, muscle weakness, and neurologic dysfunction.; Isolated NADH-CoQ reductase deficiency [MONDO:0100133]: a rare inborn error of metabolism due to mutations in nuclear or mitochondrial genes encoding subunits or assembly factors of the human mitochondrial complex I (NADH: ubiquinone oxidoreductase) and is characterized by a wide range of manifestations including marked and often fatal lactic acidosis, cardiomyopathy, leukoencephalopathy, pure myopathy and hepatopathy with tubulopathy. Among the numerous clinical phenotypes observed are Leigh syndrome, Leber hereditary optic neuropathy and MELAS syndrome (see these terms).
Reactome: R-HSA-5689052
Evidence: biological system reconstruction evidence based on inference from background scientific knowledge used in manual assertion (ECO:0005547)
References: PMID 32320651

Complex: Mitochondrial complex I intermediate assembly (MCIA) complex
Complex Portal accession: CPX-6322

Required for building the intermediate ND2-module which is part of the proximal membrane arm of mitochondrial respiratory chain complex I (CPX-577). The assembly factor TIMMDC1 (Q9NPL8) has also been identified in association with the MCIA complex and stalled complex I intermediates.

Properties: May be part of a much larger pre-assembly complex containing more assembly factors, including some that are members of Complex I (CPX-577).

Gene Ontology: mitochondrial inner membrane (GO:0005743); mitochondrial respiratory chain complex I assembly (GO:0032981); protein-macromolecule adaptor activity (GO:0030674)